Left side:
- (21S)-21-acetyl-1-hydroxy-apo-melianone: CHEBI:231465; formula C32H48O7, charge 0; SMILES CC(=O)O[C@@H]1O[C@@H]([C@@H]2OC2(C)C)C[C@H]1[C@@H]1CC=C2[C@]3(C)[C@H](O)C[C@H]4C(C)(C)C(=O)CC(O)[C@]4(C)[C@H]3CC[C@]21C
- acetyl-CoA [acetyl-CoA(4−)]: CHEBI:57288; formula C23H34N7O17P3S, charge -4; SMILES CC(=O)SCCNC(=O)CCNC(=O)[C@H](O)C(C)(C)COP(=O)([O-])OP(=O)([O-])OC[C@H]1O[C@@H](n2cnc3c(N)ncnc32)[C@H](O)[C@@H]1OP(=O)([O-])[O-]
Right side:
- epi-neemfruitin B: CHEBI:231467; formula C32H46O6, charge 0; SMILES CC(=O)O[C@@H]1O[C@@H]([C@@H]2OC2(C)C)C[C@H]1[C@@H]1CC=C2[C@]3(C)[C@H](O)C[C@H]4C(C)(C)C(=O)C=C[C@]4(C)[C@H]3CC[C@]21C
- acetate: CHEBI:30089; formula C2H3O2, charge -1; SMILES CC(=O)[O-]
- CoA [coenzyme A(4−)]: CHEBI:57287; formula C21H32N7O16P3S, charge -4; SMILES CC(C)(COP(=O)([O-])OP(=O)([O-])OC[C@H]1O[C@@H](n2cnc3c(N)ncnc32)[C@H](O)[C@@H]1OP(=O)([O-])[O-])[C@@H](O)C(=O)NCCC(=O)NCCS
- H(+) [hydron]: CHEBI:15378; formula H, charge 1; SMILES [H+]
Reaction SMILES (left to right): [H][C@]12CC[C@]3(C)C(=CC[C@@]3([H])[C@@H]3C[C@H]([C@@H]4OC4(C)C)O[C@H]3OC(C)=O)[C@]1(C)[C@H](O)C[C@@]1([H])C(C)(C)C(=O)CC(O)[C@]21C.CC(=O)SCCNC(=O)CCNC(=O)[C@H](O)C(C)(C)COP(=O)([O-])OP(=O)([O-])OC[C@H]1O[C@@H](N2C=NC3=C2N=CN=C3N)[C@H](O)[C@@H]1OP(=O)([O-])[O-]>>[H][C@]12CC[C@]3(C)C(=CC[C@@]3([H])[C@@H]3C[C@H]([C@@H]4OC4(C)C)O[C@H]3OC(C)=O)[C@]1(C)[C@H](O)C[C@@]1([H])C(C)(C)C(=O)C=C[C@]21C.CC(=O)[O-].CC(C)(COP(=O)([O-])OP(=O)([O-])OC[C@H]1O[C@@H](N2C=NC3=C2N=CN=C3N)[C@H](O)[C@@H]1OP(=O)([O-])[O-])[C@@H](O)C(=O)NCCC(=O)NCCS.[H+]
Status: approved, chemically balanced.

Enzymes curated in Swiss-Prot (1 proteins, 1 organisms):
- Melia azedarach (Chinaberry tree): L1AT, Epi-neemfruitin B synthase L1AT (P0DXH5; physiological direction left-to-right; experimental; PMID:36701471)

Literature: PMID:36701471

These participants make up RHEA:80327: (21S)-21-acetyl-1-hydroxy-apo-melianone + acetyl-CoA = epi-neemfruitin B + acetate + CoA + H(+)
